Candidate Homo sapiens genes, from OCR of the figure and alias matching: PIK3CB, MTOR, VEGFC, AKT2, PIK3CA, AKT1, VEGFD, HIF1A, AKT3, PIK3R4, PIK3R5, PIK3R3, PIK3CD, PIK3R6, VEGFB, ARNT, PIK3CG, SLC2A1, EPAS1, HIF3A, PGF, VEGFA, ARNT2

Caption: HIF-1α up-regulation and ubiquitination pathway. Mammalian target of rapamycin (mTOR) is a serine-threonine kinase that functions downstream of the phosphoinositide-3-kinase (PI3K) and AKT signaling cascade, and can be expected to be suppressed by certain agents such as rapamycin. The suppression effect on mTOR leads to down-regulation of hypoxia-related factors represented by GLUT-1 and VEGF.
Paper: An Up-to-Date Anti-Cancer Treatment Strategy Focusing on HIF-1α Suppression: Its Application for Refractory Ovarian Cancer. Mariko Fujita, et al. Acta Histochem Cytochem. 2007 Dec 18;40(5):139-142. PMC2156042, Fig. 1
Pathway figure: HIF-1A up-regulation and ubiquitination pathway
